EC 1.16.3.1: ferroxidase (BRENDA) (part 1 of 6)
Reaction: 4 Fe(II) + 4 H+ + O2 = 4 Fe(III) + 2 H2O
Class: Oxidoreductases > Oxidizing metal ions > With oxygen as acceptor
Synonyms: AfFtn, apoferritin, bacterioferritin, bacterioferritin B, BFR, BfrB, blue copper oxidase, caeruloplasmin, ceruloplasmin, Cp115, Cp135, Cp200, CueO, cyto-FOX, cytosolic FOX, DdBfr, Dpr, Dps, Dps protein, Dps-like peroxide resistance protein, Dps-Te, DpsA, DpsA-Te, ferritin, ferro-O2-oxidoreductase, ferro:O2 oxidoreductase, ferroxidase, ferroxidase center of bacterioferritin, ferroxidase I, ferroxidase II, ferroxidase, iron II:oxygen oxidoreductase, Fet3, FET3 gene product, fet3p, FOX1, H ferritin, H-chain ferritin, hephaestin, HP-NAP, HuHF, human ceruloplasmin form I, human H ferritin, human H-chain ferritin, iron(II): oxygen oxidoreductase, MCO1, MmcO, mnxDEFG, monophenol-o-monoxygenase, More, mouse ceruloplasmin, multicopper ferroxidase, multicopper oxidase, multicopper oxidase-1, mushroom tyrosinase, mycobacterial multicopper oxidase, neutrophil-activating protein, non-ceruloplasmin ferroxidase, rhHp, rHuHF, Rv0846c, serum ferroxidase, xanthine oxidoreductase
BRENDA pathways: non-pathway related
KEGG pathways: Porphyrin metabolism
MetaCyc pathways: firefly bioluminescence; manganese oxidation I; manganese oxidation II

Protein in Homo sapiens: human [Puzynski 1966, Starcher 1966, Mukasa 1967, Huber 1970a, Huber 1970b, Topham 1970, McCombs 1976, Ryden 1976, Noyer 1980, Calabrese 1981, Dooley 1981, Endo 1982, Tetaert 1982, Gutteridge 1983, Disilvestro 1985, Oosthuizen 1985, Sportelli 1985, Topham 1986, Yang 1986, Arnaud 1988, Hilewicz-Grabska 1988, Musci 1990, De Silva 1997, Hassett 1998, Musci 1999]; human [Hellman 2002]; human; Cohn's fraction F-IV-1 of normal human pooled plasma [Nakagawa 1972, Wever 1973, Topham 1975, Frieden 1976]; human; human hepatoblastoma cell line HepG2 [Sato 1990]; CP (P00450) (human) [Bielli 2001, Vachette 2002]; studied in [Eum 2005, Das 2007, Sokolov 2005, Bou-Abdallah 2008, Toussaint 2009, Zarjou 2009, Vashchenko 2012, Neselioglu 2017, Cortes 2017]; multicopper oxidase hephaestin, with additional ferroxidase activity. Expression in baby hamster kidney cells [Griffiths 2005]; commercial product ceruloplasmin [Lee 2007]; patients with Wilson disease and ATP7B genotypes [Mak 2008]; CP (P00450) [Sabatucci 2007, Gray 2009, Stoj 2003, Osaki 1966, Osaki 1967]; patients with Parkinson's disease, Alzheimer's disease, Huntington's disease and lateral amyotrophic sclerosis [Boll 2008]; children with Henoch-Schoenlein purpura [Ece 2007]; patients with chronic lymphocytic leukemia [Gundogdu 2007]; FTH1 (P02794) [Binning 2009]; FTH1 (P02794) (ferritin heavy chain) [Masuda 2010]
Natural substrates and products in Homo sapiens: Fe2+ + H+ + O2 -> Fe3+ + H2O [Puzynski 1966, Starcher 1966, Mukasa 1967, Huber 1970a, Huber 1970b, Topham 1970, Nakagawa 1972, Wever 1973, Topham 1975, Frieden 1976, McCombs 1976, Ryden 1976, Noyer 1980, Calabrese 1981, Dooley 1981, Endo 1982, Tetaert 1982, Gutteridge 1983, Disilvestro 1985, Oosthuizen 1985, Sportelli 1985, Topham 1986, Yang 1986, Arnaud 1988, Hilewicz-Grabska 1988]; Fe2+ + H+ + O2 -> Fe3+ + H2O [Musci 1990, Sato 1990, De Silva 1997, Hassett 1998, Musci 1999, Bielli 2001, Vachette 2002]; Fe2+ + H+ + O2 -> Fe3+ + H2O (multicopper oxidase essential for normal iron homeostasis) [Hellman 2002]; treatment of mouse BV-2 cells and primary microglial cells with ceruloplasmin induces nitric oxide release and inducible NO synthase mRNA expression. Presence of ceruloplasmin increases levels of mRNAs encoding tumor necrosis factor-alpha, interleukin-1beta, cyclooxygenase-2, and NADPH oxidase. Treatment of BV-2 cells and primary microglia with ceruloplasmin induces phosphorylation of p38 MAP kinase. Ceruloplasmin induces nuclear factor kappaB activation, showing a more sustained pattern than seen with bacterial lipopolysaccharide. Ceruloplasmin-stimulated NO induction is significantly attenuated by p38 inhibitor, SB203580, and the nucleare factor kappaB inhibitor SN50. Ceruloplasmin induces secretion of tumor necrosis factor-alpha and prostaglandin E2 in primary microglial cultures [Lee 2007]; 4 Fe(II) + 4 H+ + O2 -> 4 Fe(III) + 2 H2O [Neselioglu 2017, Cortes 2017]; 4 Fe(II) + 4 H+ + O2 -> 4 Fe(III) + 2 H2O (the enzyme is required for iron homeostasis. It also plays a major role in maintaining the cuprous/cupric redox balance) [Stoj 2003]; Fe(II) + 4 H+ + O2 -> Fe(III) + 2 H2O [Osaki 1966]; Fe(II) + H+ + O2 -> Fe(III) + H2O [Osaki 1967]
Substrates and products in Homo sapiens: p-phenylenediamine + Fe2+ + O2 -> ? [Starcher 1966, Mukasa 1967, Frieden 1976, Disilvestro 1985, Arnaud 1988, Hilewicz-Grabska 1988, Musci 1990, De Silva 1997, Musci 1999]; ascorbate + Fe2+ + O2 -> ? [Mukasa 1967, Frieden 1976, Arnaud 1988]; N,N-dimethyl-p-phenylenediamine + Fe2+ + O2 -> ? [Huber 1970a, Frieden 1976]; N,N'-dimethyl-p-phenylenediamine + Fe2+ + O2 -> ? [Huber 1970b, Frieden 1976, Ryden 1976, Noyer 1980, Disilvestro 1985, Arnaud 1988]; ferroxidase II does not catalyze the oxidation of benzylamine [Topham 1970]; p-phenylenediamine + Fe2+ + O2 -> ? (no p-phenylenediamine oxidase activity by ferroxidase II) [Topham 1970]; 2-chloro-p-phenylenediamine + Fe2+ + O2 -> ? [Frieden 1976]; 2-methoxy-p-phenylenediamine + Fe2+ + O2 -> ? [Frieden 1976]; 2-methyl-p-phenylenediamine + Fe2+ + O2 -> ? [Frieden 1976]; 2-nitro-p-phenylenediamine + Fe2+ + O2 -> ? [Frieden 1976]; 2-sulfonic acid-p-phenylenediamine + Fe2+ + O2 -> ? [Frieden 1976]; 3,4-dihydroxyphenethylamine + Fe2+ + O2 -> ? [Frieden 1976]; 4-methylcatechol + Fe2+ + O2 -> ? [Frieden 1976]; 5-hydroxyindol-3-ylacetic acid + Fe2+ + O2 -> ? [Frieden 1976]; 5-hydroxytryptamine + Fe2+ + O2 -> ? [Frieden 1976]; 5-hydroxytryptophan + Fe2+ + O2 -> ? [Frieden 1976]; 5-hydroxytryptophol + Fe2+ + O2 -> ? [Frieden 1976]; alimemazine + Fe2+ + O2 -> ? [Frieden 1976]; catechol + Fe2+ + O2 -> ? [Frieden 1976, De Silva 1997]; chlorpromazine + Fe2+ + O2 -> ? [Frieden 1976]; diethazine + Fe2+ + O2 -> ? [Frieden 1976]; durenediamine + Fe2+ + O2 -> ? [Frieden 1976]; fluphenazine + Fe2+ + O2 -> ? [Frieden 1976]; L-epinephrine + Fe2+ + O2 -> ? [Frieden 1976, De Silva 1997]; L-norepinephrine + Fe2+ + O2 -> ? [Frieden 1976]; m-phenylenediamine + Fe2+ + O2 -> ? [Frieden 1976]; multifunctional protein, copper transport, molecule directly involved in iron mobilization to the plasma by means of its ferroxidase activity, regulator of circulating biogenic amine levels through its oxidase activity [Frieden 1976]; N,N,N',N'-tetramethyl-p-phenylenediamine + Fe2+ -> ? [Frieden 1976, Arnaud 1988]; N,N-diethyl-p-phenylenediamine + Fe2+ + O2 -> ? [Frieden 1976]; N,N-dimethyl-m-phenylenediamine + Fe2+ + O2 -> ? [Frieden 1976]; N-(p-methoxyphenyl)-p-phenylenediamine + Fe2+ + O2 -> ? [Frieden 1976]; N-acetyl-p-phenylenediamine + Fe2+ + O2 -> ? [Frieden 1976]; N-ethyl-N-(2-hydroxyethyl)-p-phenylenediamine Fe2+ + O2 -> ? [Frieden 1976]; N-ethyl-N-(2-hydroxyethyl)p-phenylenediamine + Fe2+ + O2 <=> ? [Frieden 1976]
Substrates and products in Homo sapiens: N-ethyl-N-2(S-methylsulfonamido)-ethyl-p-phenylenediamine + Fe2+ + O2 -> ? [Frieden 1976]; N-phenyl-p-phenylenediamine + Fe2+ + O2 -> ? [Frieden 1976]; o-aminophenol + Fe2+ + O2 -> ? [Frieden 1976, Arnaud 1988]; o-dianisidine + Fe2+ + O2 -> ? [Frieden 1976, Arnaud 1988, Hilewicz-Grabska 1988]; o-phenylenediamine + Fe2+ + O2 -> ? [Frieden 1976, De Silva 1997]; p-aminophenol + Fe2+ + O2 -> ? [Frieden 1976, Arnaud 1988]; p-anisidine + Fe2+ + O2 -> ? [Frieden 1976, Arnaud 1988]; periciazine + Fe2+ + O2 -> ? [Frieden 1976]; perphenazine + Fe2+ + O2 -> ? [Frieden 1976]; prochlorperazine + Fe2+ + O2 -> ? [Frieden 1976]; promazine + Fe2+ + O2 -> ? [Frieden 1976]; prometazine + Fe2+ + O2 -> ? [Frieden 1976]; pyrogallol + Fe2+ + O2 -> ? [Frieden 1976]; quinone + Fe2+ + O2 -> ? [Frieden 1976]; thioridazine + Fe2+ + O2 -> ? [Frieden 1976]; trifluoperazine + Fe2+ + O2 -> ? [Frieden 1976]; triflupromazine + Fe2+ + O2 -> ? [Frieden 1976]; caeruloplasmin inhibits lipid peroxidation and deoxyribose degradation stimulated by iron and copper salts [Gutteridge 1983]; possesses superoxide dismutase activity [Hilewicz-Grabska 1988]; ferrous ammonium sulfate + O2 -> ? [Musci 1999]; Fe2+ + H+ + O2 -> Fe3+ + H2O [Hellman 2002, Gray 2009]; apotransferrin + Fe2+ + O2 -> diferric transferrin + H2O [Griffiths 2005]; ferrous ammonium sulfate + O2 -> ? + H2O [Griffiths 2005]; apotransferrin + Fe2+ -> holotransferrin + ? [Gray 2009]; enzyme metal binding structure, overview [Masuda 2010]; 4-phenylenediamine + Fe2+ + O2 -> ? [Vashchenko 2012]; usage of a kinetic, automated assay to determine the ferroxidase activity of ceruloplasmin. Enzyme ceruloplasmin shows oxidase activity against ferrous ion,which is the natural substrate, as well as polyphenols, and polyamines. The enzyme oxidizes p-phenylenediamine and o-dianisidine, the substrates are used for assay optimization and evaluation, overview [Neselioglu 2017]; development of the classic chromophoric complex FeIIHx(Tar)2 (H2Tar), 4-(2-thiazolylazo)-resorcinol (x = 0-2) as a robust substrate for evaluation of the ferroxidase function of ceruloplasmin and related enzymes. The catalysis can be followed conveniently in real-time by monitoring the solution absorbance at 720 nm, a fingerprint of FeIIHx(Tar)2. The complex is oxidized to its ferric form FeIIIHx(Tar)2. Fe(II) is transferred formally from FeIIHx(Tar)2 to the substrate docking/oxidation (SDO) site(s) in ceruloplasmin, followed by oxidation to product Fe(III) that is trapped again by the ligand. Each Tar ligand in the above bis-complex coordinates the metal center in a meridional tridentate mode involving a pH-sensitive -OH group (pKa >12), and this imposes rapid Fe(II) and Fe(III) transfer kinetics to facilitate the catalytic process. Method evaluation and proposed mechanism, detailed overview [Cortes 2017]
Substrates and products in Homo sapiens: 4 Fe(II) + 4 H+ + O2 -> 4 Fe(III) + 2 H2O (similar kinetic activity towards Cu+ as substrate) [Stoj 2003]; 4 Fe(II) + 4 H+ + O2 -> 4 Fe(III) + 2 H2O (the stoichiometry of Fe(II), ferroxldase, and oxygen is 4:1:1) [Osaki 1966]; Fe(II) + H+ + O2 -> Fe(III) + H2O (kinetic studies and determination of rate constants at various steps) [Osaki 1967]
Metals and ions in Homo sapiens: Cu2+ [Starcher 1966, Nakagawa 1972, Wever 1973, Topham 1975, Frieden 1976, Ryden 1976, Calabrese 1981, Dooley 1981, Endo 1982, Disilvestro 1985, Sportelli 1985, Arnaud 1988, Hilewicz-Grabska 1988, Musci 1990, Sato 1990, Hassett 1998, Musci 1999, Bielli 2001, Hellman 2002, Vachette 2002]; Co2+ [Huber 1970a]; Fe2+ [Huber 1970a, Frieden 1976]; Mg2+ [Huber 1970a]; Mn2+ [Huber 1970a]; Cd2+ [Huber 1970b]; Cr3+ (0.1 M, activity 102%) [Huber 1970b]; Fe2+ (substrate and activator for ferroxidase) [Huber 1970b]; Cd2+ (activating) [Frieden 1976]; Co2+ (activating) [Frieden 1976]; Mg2+ (activating) [Frieden 1976]; Mn2+ (activating) [Frieden 1976]; Ni2+ (activating) [Frieden 1976]; Zn2+ (activating) [Frieden 1976]; Cu2+ (copper-binding protein) [Yang 1986]; Iron (ceruloplasmin is regulated by cellular iron status) [Das 2007]; copper (3.1 atoms per protein molecule) [Griffiths 2005]; Fe2+ (rhHp possesses both high-affinity and low-affinity binding sites for ferrous iron) [Vashchenko 2012]; Cu2+ (a multicopper oxidase) [Cortes 2017]; Cu+ (multicopper oxidase) [Stoj 2003]
Activators (+) in Homo sapiens: pyrrolidine dithiocarbamate (regulation of ceruloplasmin expression by a copper-dependent transcriptional mechanism) [Das 2007]; lactoferrin (apolactoferrin increases the oxidation rate of Fe(II) by ceruloplasmin 1.25fold at pH 5.5. Lactoferrin saturated with Fe3+ or Cu2+ increases the oxidation rate of Fe2+ 1.6fold when in 1:1 ratio with enzyme) [Sokolov 2005]
Inhibitors (-) in Homo sapiens: Al3+ [Huber 1970b]; Ce3+ [Huber 1970b]; Ga3+ [Huber 1970b]; In3+ [Huber 1970b]; La3+ [Huber 1970b]; Rh3+ [Huber 1970b]; Sc3+ [Huber 1970b]; VO2+ [Huber 1970b]; Y3+ [Huber 1970b]; ZrO2+ [Huber 1970b]; Sodium azide (no inhibition of ferroxidase II) [Topham 1970]; 6-aminohexanoic acid [Frieden 1976]; Al3+ (strong inhibitor) [Frieden 1976]; Ba2+ (weak inhibitor) [Frieden 1976]; Ca2+ (weak inhibitor) [Frieden 1976]; Ce3+ (strong inhibitor) [Frieden 1976]; Cr3+ (strong inhibitor) [Frieden 1976]; Ga3+ (strong inhibitor) [Frieden 1976]; In3+ (strong inhibitor) [Frieden 1976]; K+ (weak inhibitor) [Frieden 1976]; La3+ (strong inhibitor) [Frieden 1976]; Li+ (weak inhibitor) [Frieden 1976]; Na+ (weak inhibitor) [Frieden 1976]; Rh3+ (strong inhibitor) [Frieden 1976]; Sc3+ (strong inhibitor) [Frieden 1976]; Sn2+ (weak inhibitor) [Frieden 1976]; VO2+ (strong inhibitor) [Frieden 1976]; Y3+ (strong inhibitor) [Frieden 1976]; ZrO2+ (strong inhibitor) [Frieden 1976]; Sodium azide [Disilvestro 1985]; Sodium azide (irreversible inhibitor) [Arnaud 1988]; N3- (anion behaves as an inhibitor of the oxidase activity versus Fe2+) [Musci 1999]; Sodium azide (1-2.5 mM sodium azide reduces ferroxidase activity markedly) [Gray 2009]; Zn2+ (2 M Zn2+ occupies the ferroxidase center as redox-invariant analogue of Fe2+) [Toussaint 2009]
KM in Homo sapiens: 0.78-2.5 mM for p-phenylenediamine [Starcher 1966]; 0.0006 mM for Fe2+ (pH 6.5, 30°C, 2 Km-values: 0.0006 and 0.050 mM) [Frieden 1976, Topham 1986]; 0.00126 mM for 2-nitro-p-phenylenediamine [Frieden 1976]; 0.0013 mM for promazine [Frieden 1976]; 0.0013 mM for perphenazine [Frieden 1976]; 0.0014 mM for thioridazine [Frieden 1976]; 0.0014 mM for alimemazine [Frieden 1976]; 0.00154 mM for p-Aminophenol [Frieden 1976]; 0.002 mM for periciazine [Frieden 1976]; 0.0023 mM for Promethazine [Frieden 1976]; 0.0023 mM for diethazine [Frieden 1976]; 0.00255 mM for L-epinephrine [Frieden 1976]; 0.00262 mM for 2-sulfonic acid-p-phenylenediamine [Frieden 1976]; 0.0028 mM for Trifluoperazine [Frieden 1976]; 0.00281 mM for L-norepinephrine [Frieden 1976]; 0.00285 mM for 3,4-Dihydroxyphenethylamine [Frieden 1976]; 0.00288 mM for o-aminophenol [Frieden 1976]; 0.00295 mM for o-phenylenediamine [Frieden 1976]; 0.00305 mM for N,N-dimethyl-m-phenylenediamine [Frieden 1976]; 0.0035 mM for chlorpromazine [Frieden 1976]; 0.005 mM for fluphenazine [Frieden 1976]; 0.0051 mM for 5-hydroxytryptophol [Frieden 1976]; 0.0052 mM for ascorbate [Frieden 1976]; 0.00614 mM for p-anisidine [Frieden 1976]; 0.00834 mM for 5-hydroxyindol-3-ylacetic acid [Frieden 1976]; 0.01 mM for triflupromazine [Frieden 1976]; 0.0123 mM for N-acetyl-p-phenylenediamine [Frieden 1976]; 0.0163 mM for 5-hydroxytryptophan [Frieden 1976]; 0.021 mM for N-(p-methoxyphenyl)p-phenylenediamine [Frieden 1976]; 0.036 mM for m-phenylenediamine [Frieden 1976]; 0.048 mM for N-phenyl-p-phenylenediamine [Frieden 1976]; 0.05 mM for Fe2+ (pH 6.5, 30°C, 2 Km-values: 0.0006 and 0.050 mM) [Frieden 1976]; 0.0579 mM for pyrogallol [Frieden 1976]; 0.0603 mM for 4-methylcatechol [Frieden 1976]; 0.0657 mM for quinone [Frieden 1976]; 0.087 mM for N-ethyl-N-2(S-methylsulfonamido)-ethyl-p-phenylenediamine [Frieden 1976]; 0.11 mM for N-ethyl-N-(2-hydroxyethyl)p-phenylenediamine [Frieden 1976]; 0.161 mM for 2-methoxy-p-phenylenediamine [Frieden 1976]; 0.164 mM for N,N'-dimethyl-p-phenylenediamine [Frieden 1976]; 0.171 mM for durenediamine [Frieden 1976]; 0.18 mM for o-Dianisidine [Frieden 1976]; 0.197 mM for N,N,N',N'-tetramethyl-p-phenylenediamine [Frieden 1976]; 0.203 mM for N,N-Dimethyl-p-phenylenediamine [Frieden 1976]; 0.213 mM for 2-methyl-p-phenylenediamine [Frieden 1976]; 0.241 mM for 2-chloro-p-phenylenediamine [Frieden 1976]; 0.282 mM for catechol [Frieden 1976]; 0.292 mM for p-phenylenediamine [Frieden 1976]; 0.556 mM for N,N-diethyl-p-phenylenediamine [Frieden 1976]
KM in Homo sapiens: 0.9 mM for prochlorperazine [Frieden 1976]; 0.908 mM for 5-hydroxytryptamine [Frieden 1976]; 0.11 mM for N,N'-dimethyl-p-phenylenediamine [Noyer 1980, Disilvestro 1985]; 0.009 mM for O2 [Topham 1986]; 0.12 mM for o-Dianisidine [Hilewicz-Grabska 1988]; 0.36 mM for p-phenylenediamine [Hilewicz-Grabska 1988]; 0.0039 mM for Fe2+ [Hassett 1998]; 0.0021 mM for Ferrous ammonium sulfate (pH 5.0, 22°C) [Griffiths 2005]; stopped-flow kinetics and initial velocities of iron oxidation of wild-type and mutant enzymes, overview [Masuda 2010]; 0.0015 mM for 4-phenylenediamine (pH 5, 20°C) [Vashchenko 2012]; 0.0035 mM for Fe2+ (pH 5, 20°C, Km for high-affinity iron-binding sites using a two-component Eadie-Hofstee plot, Vmax: 67 nmol/min) [Vashchenko 2012]; 0.004 mM for Fe2+ (pH 5, 20°C) [Vashchenko 2012]; 0.0107 mM for Fe2+ (pH 5, 20°C, Km for low-affinity iron-binding sites using a two-component Eadie-Hofstee plot, Vmax: 286 nmol/min) [Vashchenko 2012]; 0.0083 mM for Fe(II) (pH 5.0, temperature not specified in the publication) [Stoj 2003]; 0.0006 mM for Fe(II) (pH 6.5, 30°C, 2 Km-values: 0.0006 and 0.050 mM) [Osaki 1966]; 0.0074 mM for O2 (pH 7.0, 30°C, 0.2 M phosphate buffer) [Osaki 1966]; 0.0182 mM for O2 (pH 7.0, 30°C, 0.2 M acetate buffer) [Osaki 1966]; 0.0276 mM for O2 (pH 5.2, 30°C, 0.0133 M phosphate buffer) [Osaki 1966]; 0.0286 mM for O2 (pH 5.4, 30°C, 0.2 M acetate buffer) [Osaki 1966]; 0.05 mM for Fe(II) (pH 6.5, 30°C, 2 Km-values: 0.0006 and 0.050 mM) [Osaki 1966]; 0.0554 mM for O2 (pH 6.3, 30°C, 0.0133 M phosphate buffer) [Osaki 1966]; 0.0632 mM for O2 (pH 6.5, 30°C, 0.2 M acetate buffer) [Osaki 1966]
kcat in Homo sapiens: 0.3 s-1 for Fe2+ (pH 5, 20°C) [Vashchenko 2012]; 0.48 s-1 for 4-phenylenediamine (pH 5, 20°C) [Vashchenko 2012]; 0.505 s-1 for Fe(II) (pH 5.0, temperature not specified in the publication) [Stoj 2003]
Specific activity in Homo sapiens: 30 µmol/min/mg (ferroxidase II) [Topham 1970]; 0.28 µmol/min/mg [Disilvestro 1985]; 3.13 µmol/min/mg [Oosthuizen 1985]; 0.88 µmol/min/mg (o-dianisidine as substrate) [Hilewicz-Grabska 1988]; 1.73 µmol/min/mg (p-phenylenediamine as substrate) [Hilewicz-Grabska 1988]; 0.58 µmol/min/mg (in an Erel assay measuring loss of Fe2+) [Gray 2009]; 1.25 µmol/min/mg (in a transferrin assay measuring transformation of apotransferrin to holotransferrin) [Gray 2009]
Function in Homo sapiens: physiological function (stores iron as a hydrous ferric oxide mineral core within a shell-like structure of 4/3/2 octahedral symmetry) [Bou-Abdallah 2008]; physiological function (iron provoked inhibition of osteoblast activity leading to osteoporosis and osteopenia is mediated by ferritin and its ferroxidase activity) [Zarjou 2009]; ferritin is a ubiquitous iron storage protein that possesses ferroxidase activity [Masuda 2010]; physiological function (ceruloplasmin's primary physiological role in the association of plasma redox reactions) [Neselioglu 2017]; physiological function (ceruloplasmin is one of the most complex multicopper oxidase enzymes and plays an essential role in the metabolism of iron in mammals. Ferrous ion supplied by the ferroportin exporter is converted by ceruloplasmin to ferric ion that is accepted by plasma metallo-chaperone transferrin. The multicopper oxidase enzymes mediate transfer of the iron from the cell export pump ferroportin to the plasma metallo-chaperone transferrin. Specifically, they are responsible for conversion of Fe(II) to Fe(III), the form in which it is transported in the blood by transferrin) [Cortes 2017]; physiological function (the enzyme is required for iron homeostasis. It also plays a major role in maintaining the cuprous/cupric redox balance) [Stoj 2003]
Localisation in Homo sapiens: extracellular [Griffiths 2005]
Source tissue in Homo sapiens: blood [Puzynski 1966, Nakagawa 1972, Frieden 1976, McCombs 1976, Noyer 1980, Dooley 1981, Sportelli 1985, Yang 1986, Arnaud 1988, Hilewicz-Grabska 1988, Hellman 2002]; serum [Puzynski 1966, Starcher 1966, Mukasa 1967, Nakagawa 1972, Topham 1975, Frieden 1976, Ryden 1976, Noyer 1980, Calabrese 1981, Disilvestro 1985, Arnaud 1988, Sato 1990, Hellman 2002, Gundogdu 2007]; plasma [Nakagawa 1972, Frieden 1976, McCombs 1976, Noyer 1980, Calabrese 1981, Endo 1982, Oosthuizen 1985, Sportelli 1985, Arnaud 1988, Hilewicz-Grabska 1988, Musci 1990, De Silva 1997, Hassett 1998, Bielli 2001, Hellman 2002, Vachette 2002]; liver [Frieden 1976, Yang 1986, Sato 1990, Das 2007]; ascites fluid [McCombs 1976]; urine (nephrotic urine) [McCombs 1976]; blood (retroplacental blood) [Ryden 1976]; erythrocyte [Gutteridge 1983]; lymphocyte (nonadherent cells, T and B lymphocytes) [Yang 1986]; macrophage [Yang 1986]; monocyte [Yang 1986]; hepatocyte [Arnaud 1988, Sato 1990]; blood (venous blood 8) [Hassett 1998]; leukocyte [Hellman 2002]; milk [Sokolov 2005]; cerebrospinal fluid (in fluid from patients with Parkinson's disease, Alzheimer's disease, Huntington's disease, a significantly decreased ferroxidase activity is found agreeing with findings of iron deposition in these entities, while free copper is found to be increased in cerebrospinal fluid and appears to be a good biomarker of Parkinson's disease. The sum of nitrites and nitrates as end products of nitric oxide are increased in the degenerative diseases Parkinson's disease, Alzheimer's disease, Huntington's disease and lateral amyotrophic sclerosis and fluorescent lipoperoxidation products in three of them, excepting lateral amyotrophic sclerosis) [Boll 2008]; blood plasma [Gray 2009, Osaki 1966]; blood serum [Neselioglu 2017]; commercial preparation [Neselioglu 2017]
Post-translational modification in Homo sapiens: glycoprotein [McCombs 1976, Yang 1986, Arnaud 1988, Vachette 2002]; glycoprotein (only bi- and triantennary N-glycosidic glucans) [Endo 1982]; glycoprotein (carbohydrate content of 7.7%, no high mannose oligosaccharides) [Griffiths 2005]
Variants in Homo sapiens: W93F/Y34W (no alteration in the rate of Fe2+ oxidation) [Bou-Abdallah 2008]; W93F/Y34W/Y29Q (no alteration in the rate of Fe2+ oxidation) [Bou-Abdallah 2008]; Y34W/W93F/D131I/E134F (no transport of Fe2+ to the ferroxidase center) [Bou-Abdallah 2008]; K86Q (equivalent to wild-type) [Toussaint 2009]; K86Q/E107D (reduced reduction activity) [Toussaint 2009]; K86Q/E27D (in X-ray absorption same properties as wild-type, but reduced reduction activity) [Toussaint 2009]; K86Q/E27D/E107D (no reduction activity) [Toussaint 2009]; E140A (site-directed mutagenesis, the initial velocity of iron oxidization is reduced in the mutant) [Masuda 2010]; E140Q (site-directed mutagenesis, the initial velocity of iron oxidization is highly reduced in the mutant. The side chain of the mutated Gln140 is fixed by a hydrogen bond, whereas that of native Glu140 is flexible) [Masuda 2010]; D616A/H621A/E960A/H965A (iron binding sites are mutated but one is unaffected. Km and kcat for substrate 4-phenylenediamine decreased compared to wild-type. kcat (Fe2+) up to 10fold decreased compared to wild-type. Mutant does not retain a high-affinity iron oxidation component) [Vashchenko 2012]; E264A/H269A/D616A/H621A (iron binding sites are mutated but one is unaffected. Km and kcat for substrate 4-phenylenediamine decreased compared to wild-type. Km for high-affinity oxidation of Fe2+ decreased compared to wild-type. kcat (Fe2+) up to 10fold decreased compared to wild-type. Only mutant that retains a high-affinity iron oxidation component) [Vashchenko 2012]; E264A/H269A/D616A/H621A/E960A/H965A (all three iron binding sites are mutated. Km and kcat for substrate 4-phenylenediamine decreased compared to wild-type. kcat (Fe2+) up to 75 fold decreased compared to wild-type. Mutant does not retain a high-affinity iron oxidation component) [Vashchenko 2012]; E264A/H269A/E960A/H965A (iron binding sites are mutated but one is unaffected. Km and kcat for substrate 4-phenylenediamine decreased compared to wild-type. kcat (Fe2+) up to 10fold decreased compared to wild-type. Mutant does not retain a high-affinity iron oxidation component) [Vashchenko 2012]
Subunits in Homo sapiens: dimer (1 * 17000 + 1 * 59000) [Frieden 1976]; dimer (1 * 24000 + 1 * 93000, cleaved by protease) [Frieden 1976]; monomer [Frieden 1976, Calabrese 1981, Dooley 1981, Disilvestro 1985, Hilewicz-Grabska 1988, De Silva 1997]; tetramer (2 * 16000 + 2 * 35000, SDS-PAGE) [Frieden 1976]; tetramer (2 * 16000 + 2 * 59000, SDS-PAGE) [McCombs 1976]; tetramer (2 * 15900 + 2 * 58900, SDS-PAGE) [McCombs 1976]; trimer (1 * 18650 + 1 * 50000 + 1 * 70000, limited proteolysis) [Noyer 1980]; tetramer [Calabrese 1981]; tetramer (1 * 19000 + 1 * 25000 + 1 * 26000 + 1 * 67000, SDS-PAGE) [Arnaud 1988]; trimer (1 * 19000 + 1 * 50000 + 1 * 67000, limited proteolysis) [Arnaud 1988]; x * 130000, SDS-PAGE [Eum 2005]; x * 129600, MALDI-TOF of recombinant glycoprotein, x * 143000, SDS-PAGE of recombinant protein, x * 121000, SDS-PAGE of PNGase F-treated protein [Griffiths 2005]; ceruloplasmin forms a 1:1 complex with lactoferrin. Complex formation occurs without major conformational rearrangements of either protein [Sabatucci 2007]; 24-mer (advanced protein assay) [Bou-Abdallah 2008]; three-dimensional structural analysis of wild-type and mutant H ferritins, overview [Masuda 2010]

References:
[Puzynski 1966] Puzynski, S.; Kalinowski, A. Investigations of some physio-biochemical properties of ceruloplasmin in schizophrenics and in normal subjects (1966), Nature, 212, 399-400.
[Starcher 1966] Starcher, B.; Hill, C.H. Isolation and characterization of induced ceruloplasmin from chicken serum (1966), Biochim. Biophys. Acta, 127, 400-406.
[Mukasa 1967] Mukasa, H.; Kaya, T.; Sato, T. Comparative study on enzymatic activity of two forms of porcine caeruloplasmin (1967), J. Biochem., 61, 485-490.
[Huber 1970a] Huber, C.T.; Frieden, E. Substrate activation and the kinetics of ferroxidase (1970), J. Biol. Chem., 245, 3973-3978.
[Huber 1970b] Huber, C.T.; Frieden, E. The inhibition of ferroxidase by trivalent and other metal ions (1970), J. Biol. Chem., 245, 3979-3984.
[Topham 1970] Topham, R.W.; Frieden, E. Identification and purification of a non-ceruloplasmin ferroxidase of human serum (1970), J. Biol. Chem., 245, 6698-6705.
[Nakagawa 1972] Nakagawa, O. Purification and properties of crystalline human ceruloplasmin (1972), Int. J. Pept. Protein Res., 4, 385-394.
[Wever 1973] Wever, R.; van Leeuwen, F.X.R.; van Gelder, B.F. The reaction of nitric oxide with ceruloplasmin (1973), Biochim. Biophys. Acta, 302, 236-239.
[Topham 1975] Topham, R.W.; Sung, C.S.; Morgan, F.G.; Prince, W.D.; Jones, S.H. Functional significance of the copper and lipid components of human ferroxidase-II (1975), Arch. Biochem. Biophys., 167, 129-137.
[Frieden 1976] Frieden, E.; Hsieh, H.S. Ceruloplasmin: the copper transport protein with essential oxidase activity (1976), Adv. Enzymol. Relat. Areas Mol. Biol., 44, 187-236.
[McCombs 1976] McCombs, M.L.; Bowman, B.H. Biochemical studies on human ceruloplasmin (1976), Biochim. Biophys. Acta, 434, 452-461.
[Ryden 1976] Ryden, L.; Bjoerk, I. Reinvestigation of some physicochemical and chemical properties of human ceruloplasmin (ferroxidase) (1976), Biochemistry, 15, 3411-3417.
[Noyer 1980] Noyer, M.; Dwulet, F.E.; Hao, Y.L.; Putnam, F.W. Purification and characterization of undegraded human ceruloplasmin (1980), Anal. Biochem., 102, 450-458.
[Calabrese 1981] Calabrese, L.; Malatesta, F.; Barra, D. Purification and properties of bovine caeruloplasmin (1981), Biochem. J., 199, 667-673.
[Dooley 1981] Dooley, D.M.; Cote, C.E.; Coolbaugh, T.S.; Jenkins, P.L. Characterization of bovine ceruloplasmin (1981), FEBS Lett., 131, 363-365.
[Endo 1982] Endo, M.; Suzuki, K.; Schmid, K.; Fournet, B.; Karamanos, Y.; Montreuil, J.; Dorland, L.; van Halbeek, H.; Vliegenthart, J.F.G. The structures and microheterogeneity of the carbohydrate chains of human plasma ceruloplasmin. A study employing 500-MHz 1H-NMR spectroscopy (1982), J. Biol. Chem., 257, 8755-8760.
[Tetaert 1982] Tetaert, D.; Takahashi, N.; Putnam, F.W. Purification of glycopeptides of human ceruloplasmin and immunoglobulin D by high-pressure liquid chromatography (1982), Anal. Biochem., 123, 430-437.
[Gutteridge 1983] Gutteridge, J.M.C. Antioxidant properties of caeruloplasmin towards iron- and copper-dependent oxygen radical formation (1983), FEBS Lett., 157, 37-40.
[Disilvestro 1985] Disilvestro, R.A.; Harris, E.D. Purification and partial characterization of ceruloplasmin from chicken serum (1985), Arch. Biochem. Biophys., 241, 438-446.
[Oosthuizen 1985] Oosthuizen, M.M.J.; Nei, L.; Myburgh, J.A.; Crookes, R.L. Purification of undegraded ceruloplasmin from outdated human plasma (1985), Anal. Biochem., 146, 1-6.
[Sportelli 1985] Sportelli, L.; Desideri, A.; Campaniello, A. Isotopic effect on the kinetic of thermal denaturation of ceruloplasmin (1985), Z. Naturforsch. C, 40, 551-554.
[Topham 1986] Topham, R.W.; Jackson, M.R.; Joslin, S.A.; Walker, M.C. Studies of the ferroxidase activity of native and chemically modified xanthine oxidoreductase (1986), Biochem. J., 235, 39-44.
[Yang 1986] Yang, F.; Naylor, S.L.; Lum, J.B.; Cutshaw, S.; McCombs, J.L.; Naberhaus, K.H.; McGill, J.R.; Adrian, G.S.; Moore, C.M.; Barnett, D.R.; Bowman, B.H. Characterization, mapping, and expression of the human ceruloplasmin gene (1986), Proc. Natl. Acad. Sci. USA, 83, 3257-3261.
[Arnaud 1988] Arnaud, P.; Gianazza, E.; Miribel, L. Ceruloplasmin (1988), Methods Enzymol., 163, 441-452.
[Hilewicz-Grabska 1988] Hilewicz-Grabska, M.; Zgirski, A.; Krajewski, T.; Plonka, A. Purification and partial characterization of goose ceruloplasmin (1988), Arch. Biochem. Biophys., 260, 18-27.
[Musci 1990] Musci, G.; Carbonaro, M.; Adriani, A.; Lania, A.; Galtieri, A.; Calabrese, L. Unusual stability properties of a reptilian ceruloplasmin (1990), Arch. Biochem. Biophys., 279, 8-13.
[Sato 1990] Sato, M.; Schilsky, M.L.; Stockert, R.J.; Morell, A.G.; Sternlieb, I. Detection of multiple forms of human ceruloplasmin. A novel Mr 200,000 form (1990), J. Biol. Chem., 265, 2533-2537.
[De Silva 1997] De Silva, D.; Davis-Kaplan, S.; Fergestad, J.; Kaplan, J. Purification and characterization of Fet3 protein, a yeast homolog of ceruloplasmin (1997), J. Biol. Chem., 272, 14208-14213.
[Hassett 1998] Hassett, R.F.; Yuan, D.S.; Kosman, D.J. Spectral and kinetic properties of the Fet3 protein from Saccharomyces cerevisiae, a multinuclear copper ferroxidase enzyme (1998), J. Biol. Chem., 273, 23274-23282.
[Musci 1999] Musci, G.; Bellenchi, G.C.; Calabrese, L. The multifunctional oxidase activity of ceruloplasmin as revealed by anion binding studies (1999), Eur. J. Biochem., 265, 589-597.
[Bielli 2001] Bielli, P.; Bellenchi, G.C.; Calabrese, L. Site-directed mutagenesis of human ceruloplasmin: production of a proteolytically stable protein and structure-activity relationships of type 1 sites (2001), J. Biol. Chem., 276, 2678-2685.
[Hellman 2002] Hellman, N.E.; Kono, S.; Mancini, G.M.; Hoogeboom, A.J.; de Jong, G.J.; Gitlin, J.D. Mechanisms of copper incorporation into human ceruloplasmin (2002), J. Biol. Chem., 277, 46632-46638.
[Vachette 2002] Vachette, P.; Dainese, E.; Vasyliev, V.B.; Di Muro, P.; Beltramini, M.; Svergun, D.I.; De Filippis, V.; Salvato, B. A key structural role for active site type 3 copper ions in human ceruloplasmin (2002), J. Biol. Chem., 277, 40823-40831.
[Eum 2005] Eum, W.S.; Choi, H.S.; Kim, D.W.; Jang, S.H.; Choi, S.H.; Kim, S.Y.; Park, J.; Kang, J.H.; Cho, S.W.; Kwon, O.S.; Hwang, I.K.; Yoo, K.Y.; Kang, T.C.; Won, M.H.; Choi, S.Y. Production and characterization of monoclonal antibodies against human ceruloplasmin (2005), J. Biochem. Mol. Biol., 38, 71-76.
[Das 2007] Das, D.; Tapryal, N.; Goswami, S.K.; Fox, P.L.; Mukhopadhyay, C.K. Regulation of ceruloplasmin in human hepatic cells by redox active copper: identification of a novel AP-1 site in the ceruloplasmin gene (2007), Biochem. J., 402, 135-141.
[Griffiths 2005] Griffiths, T.A.; Mauk, A.G.; MacGillivray, R.T. Recombinant expression and functional characterization of human hephaestin: a multicopper oxidase with ferroxidase activity (2005), Biochemistry, 44, 14725-14731.
[Sokolov 2005] Sokolov, A.V.; Pulina, M.O.; Zakharova, E.T.; Shavlovski, M.M.; Vasilyev, V.B. Effect of lactoferrin on the ferroxidase activity of ceruloplasmin (2005), Biochemistry (Moscow), 70, 1015-1019.
[Lee 2007] Lee, K.H.; Yun, S.J.; Nam, K.N.; Gho, Y.S.; Lee, E.H. Activation of microglial cells by ceruloplasmin (2007), Brain Res., 1171, 1-8.
[Mak 2008] Mak, C.M.; Lam, C.W.; Tam, S. Diagnostic accuracy of serum ceruloplasmin in Wilson disease: determination of sensitivity and specificity by ROC curve analysis among ATP7B-genotyped subjects (2008), Clin. Chem., 54, 1356-1362.
[Sabatucci 2007] Sabatucci, A.; Vachette, P.; Vasilyev, V.B.; Beltramini, M.; Sokolov, A.; Pulina, M.; Salvato, B.; Angelucci, C.B.; Maccarrone, M.; Cozzani, I.; Dainese, E. Structural characterization of the ceruloplasmin:lactoferrin complex in solution (2007), J. Mol. Biol., 371, 1038-1046.
[Boll 2008] Boll, M.C.; Alcaraz-Zubeldia, M.; Montes, S.; Rios, C. Free copper, ferroxidase and SOD1 activities, lipid peroxidation and NO(x) content in the CSF. A different marker profile in four neurodegenerative diseases (2008), Neurochem. Res., 33, 1717-1723.
[Ece 2007] Ece, A.; Kelekci, S.; Hekimoglu, A.; Kocamaz, H.; Balik, H.; Yolbas, I.; Erel, O. Neutrophil activation, protein oxidation and ceruloplasmin levels in children with Henoch-Schoenlein purpura (2007), Pediatr. Nephrol., 22, 1151-1157.
[Gundogdu 2007] Gundogdu, M.; Kaya, H.; Gulcin, I.; Erdem, F.; Cayir, K.; Keles, M.; Yilmaz, A. Oxidase activity of ceruloplasmin and some acute phase reactant and trace element concentrations in serum of patients with chronic lymphocytic leukemia (2007), Scott. Med. J., 52, 24-27.
[Gray 2009] Gray, L.W.; Kidane, T.Z.; Nguyen, A.; Akagi, S.; Petrasek, K.; Chu, Y.L.; Cabrera, A.; Kantardjieff, K.; Mason, A.Z.; Linder, M.C. Copper proteins and ferroxidases in human plasma and that of wild-type and ceruloplasmin knockout mice (2009), Biochem. J., 419, 237-245.
[Bou-Abdallah 2008] Bou-Abdallah, F.; Zhao, G.; Biasiotto, G.; Poli, M.; Arosio, P.; Chasteen, N.D. Facilitated diffusion of iron(II) and dioxygen substrates into human H-chain ferritin. A fluorescence and absorbance study employing the ferroxidase center substitution Y34W (2008), J. Am. Chem. Soc., 130, 17801-17811.
[Binning 2009] Binning, R.C.; Bacelo, D.E. Computational modeling of the dizinc-ferroxidase complex of human H ferritin: direct comparison of the density functional theory calculated and experimental structures (2009), J. Biol. Inorg. Chem., 14, 1199-1208.
[Toussaint 2009] Toussaint, L.; Cuypers, M.G.; Bertrand, L.; Hue, L.; Romao, C.V.; Saraiva, L.M.; Teixeira, M.; Meyer-Klaucke, W.; Feiters, M.C.; Crichton, R.R. Comparative Fe and Zn K-edge X-ray absorption spectroscopic study of the ferroxidase centres of human H-chain ferritin and bacterioferritin from Desulfovibrio desulfuricans (2009), J. Biol. Inorg. Chem., 14, 35-49.
[Zarjou 2009] Zarjou, A.; Jeney, V.; Arosio, P.; Poli, M.; Zavaczki, E.; Balla, G.; Balla, J. Ferritin-Ferroxidase Activity: A Potent Inhibitor of Osteogenesis (2009), J. Bone Miner. Res., 25, 164-172.
[Masuda 2010] Masuda, T.; Goto, F.; Yoshihara, T.; Mikami, B. The universal mechanism for iron translocation to the ferroxidase site in ferritin, which is mediated by the well conserved transit site (2010), Biochem. Biophys. Res. Commun., 400, 94-99.
[Vashchenko 2012] Vashchenko, G.; Macgillivray, R.T. Functional role of the putative iron ligands in the ferroxidase activity of recombinant human hephaestin (2012), J. Biol. Inorg. Chem., 17, 1187-1195.
[Neselioglu 2017] Neselioglu, S.; Ergin, M.; Erel, O. A new kinetic, automated assay to determine the ferroxidase activity of ceruloplasmin (2017), Anal. Sci., 33, 1339-1344 .
[Cortes 2017] Cortes, L.; Roberts, B.R.; Wedd, A.G.; Xiao, Z. Molecular aspects of a robust assay for ferroxidase function of ceruloplasmin (2017), Inorg. Chem., 56, 5275-5284 .
[Stoj 2003] Stoj, C.; Kosman, D.J. Cuprous oxidase activity of yeast Fet3p and human ceruloplasmin implication for function (2003), FEBS Lett., 554, 422-426 .
[Osaki 1966] Osaki, S. Kinetic studies of ferrous ion oxidation with crystalline human ferroxidase (ceruloplasmin) (1966), J. Biol. Chem., 241, 5053-5059 .
[Osaki 1967] Osaki, S.; Walaas, O. Kinetic studies of ferrous ion oxidation with crystalline human ferroxidase. II. Rate constants at various steps and formation of a possible enzyme-substrate complex (1967), J. Biol. Chem., 242(11), 2653-2657 .